PHLPP2
Type: protein
Organism: Homo sapiens
Identifier: Q6ZVD8
Protein name: PH domain leucine-rich repeat-containing protein phosphatase 2

Targets:
PHLPP2 up-regulates the activity of STK4 by dephosphorylation at Thr387. PMID 20513427
PHLPP2 down-regulates the activity of AKT (protein family) by dephosphorylation. PMID 19261608
PHLPP2 down-regulates AKT (protein family) by dephosphorylation at Ser473. PMID 15808505
PHLPP2 down-regulates the activity of AKT1 by dephosphorylation at Ser473. PMID 19261608
PHLPP2 down-regulates AKT1 by dephosphorylation at Ser473. PMID 15808505
PHLPP2 down-regulates the activity of AKT2 by dephosphorylation at Ser474. PMID 19261608
PHLPP2 down-regulates the activity of AKT3 by dephosphorylation at Ser472. PMID 19261608, PMID 17386267
PHLPP2 down-regulates the quantity of PRKCA by dephosphorylation at Ser657. PMID 18162466
PHLPP2 down-regulates the quantity of PRKCB by dephosphorylation at Ser661. PMID 18162466
PHLPP2 destabilizes PRKCB by dephosphorylation at Ser661. PMID 18162466
PHLPP2 down-regulates the activity of RPS6KB1 by dephosphorylation at Thr390. PMID 21986499